Text mining of the figure suggests these Homo sapiens genes: SDHD, PML, NT5C2, H6PD

Caption: D-Mannose/L-Galactose pathway of ascorbate biosynthesis in plants. The genes of the pathway are highlighted in purple and written in italics. The enzymes are highlighted in green. Phosphoglucose isomerase (PGI), phosphomannose isomerase (PMI), and phosphomannomutase (PMM) are responsible for the conversion of D-glucose-6-P to D-mannose-1-P, the direct precursor of GDP-D-mannose pyrophosphorylase (GMP), the first committed enzyme of the pathway encoded by VTC1. GDP-mannose-3′-5′-epimerase (GME), GDP-L-galactose transferase (GGP), L-galactose-1-phosphate phosphatase (GPP), L-galactose dehydrogenase (GDH), and L-galactono-1,4-lactone dehydrogenase (GLDH) are the next enzymes of the pathway. GGP is the key enzyme of the pathway encoded by VTC2 and VTC5 paralogs. This enzyme undergoes feedback regulation by ascorbate pool size. GLDH is located in the intermembrane of mitochondria and is connected to the mitochondria respiratory chain.
Paper: Ascorbate and Thiamin: Metabolic Modulators in Plant Acclimation Responses. Laise Rosado-Souza, et al. Plants (Basel). 2020 Jan;9(1):101. PMC7020166, F1
Pathway figure: D-Mannose/L-Galactose pathway of ascorbate biosynthesis in plants
